Pathway: molybdopterin biosynthesis
Organism: Natranaerobius thermophilus (strain ATCC BAA-1301 / DSM 18059 / JW/NM-WN-LF)

Class: Cofactor biosynthesis

Member: Cyclic pyranopterin monophosphate synthase, gene moaC (Nther_0500), UniProt B2A685, EC 4.6.1.17
  (8S)-3',8-cyclo-7,8-dihydroguanosine 5'-triphosphate = cyclic pyranopterin phosphate + diphosphate [RHEA:49580]
  Evidence for the pathway: by sequence model
